OAZ2
Organism: Homo sapiens
Identifier: O95190
Protein name: Ornithine decarboxylase antizyme 2

Regulation collected from pathway and interaction resources:
- E2F1 (Transcription factor E2F1) induces transcription of OAZ2 [HTRI, HTRIdb, DoRothEA confidence D; PMID 12629508]
- Binding partners, no direction known: AZIN1 [HINT, IntAct, SPIKE; PMID 17353931, 33961781, 17145710]; ODC1 [HINT, HPRD, SPIKE; PMID 12359729, 17353931, 17145710]

Intercellular roles and location: intracellular